Pathway figure: Genetic Determinants of Paget’s Disease of Bone
Paper: Genetic Determinants of Paget’s Disease of Bone. Navnit S. Makaram, et al. Curr Osteoporos Rep. 2021;19(3):327-337. PMC8310495, F1
Automatic matches of the figure's words to Homo sapiens gene names (unchecked): DCSTAMP, RIN3, IFNR, PML, STMP1, TRAF6, NUP205, CYLD, OPTN, PFN1, ZNF687

Caption: Genes implicated in Paget’s disease and related syndromes. Panel a shows some genes implicated in the pathogenesis of PDB which have effects on osteoclast differentiation and bone resorption. The gene products implicated in PDB are highlighted in red text. Panel b shows genes thought to affect intracellular signalling in osteoclasts and osteoclast precursors. The implicated gene products are highlighted in red and mostly affect the NFκB signalling pathway by interacting with SQSTM1 or genes that regulate signalling downstream of the RANK receptor. The ZNF678 gene encodes a transcription factor, but the exact mechanisms by which it predisposes to PDB are unclear. Abbreviations: c-fms - Colony Stimulating Factor 1 Receptor; M-CSF - Macrophage Colony Stimulating factor; RANK - Receptor Activator of Nuclear Factor Kappa B; RANKL - RANK Ligand; DC-STAMP - Dendritic Cell Specific Transmembrane Protein; OPG - Osteoprotegerin; RIN3 - Ras and Rab Interactor 3; IFN - Interferon; IFNR - Interferon Receptor; STAT - Signal Transducers and Activators of Transcription; TRAF 6 - Tumour Necrosis Factor Receptor Associated Factor 6; CYLD - Cylindromatosis; p62 - Sequestosome 1; aPKC - atypical Protein Kinase C; IKK - Inhibitor of Kappa B Kinase; IkB - Inhibitor of Kappa B; NFκB - Nuclear Factor Kappa B; OPTN - Optineurin, PFN1 - Profilin 1; NUP205 - Nucleoporin 205; ZNF687 - Zinc Finger Protein 687; Short Transmembrane Mitochondrial Protein 1.
